A lipid-related gene of Saccharomyces cerevisiae S288c (LIPID MAPS Proteome Database).

EC Number: 3.1.1.-
Biophysicochemical Properties: Kinetic parameters: KM=6.3 uM for p-nitrophenyl butyrate (PNB) {ECO:0000269 PubMed:18199283}; Vmax=5.6 pmol/h/ug enzyme toward 1,2-dioleoyl-3-(pyren-1- yl)decanoyl-rac-glycerol (DPG) {ECO:0000269 PubMed:18199283}; Vmax=7.9 pmol/h/ug enzyme toward 1,2-bis-(4,4-difluoro-5,7- dimethyl-4-bora-3a,4a-diaza-sindacene-3-undecanoyl)-sn-glycero- 3-phosphocholine (BPC) {ECO:0000269 PubMed:18199283};
Biophysicochemical Properties: Kinetic parameters: KM=6.3 uM for p-nitrophenyl butyrate (PNB) ; Vmax=5.6 pmol/h/ug enzyme toward 1,2-dioleoyl-3-(pyren-1- yl)decanoyl-rac-glycerol (DPG) ; Vmax=7.9 pmol/h/ug enzyme toward 1,2-bis-(4,4-difluoro-5,7- dimethyl-4-bora-3a,4a-diaza-sindacene-3-undecanoyl)-sn-glycero- 3-phosphocholine (BPC) ;
Disruption Phenotype: Aberrant morphology characterized by intraperoxisomal vesicles or invaginations
Disruption Phenotype: Aberrant morphology characterized by intraperoxisomal vesicles or invaginations. {ECO:0000269 PubMed:18199283}.
Function: Has acyl esterase, lipase and phospholipase A activity
Function: Has acyl esterase, lipase and phospholipase A activity. {ECO:0000269 PubMed:18199283}.
Induction: By oleic acid. Transcriptionally up-regulated by YRM1 along with genes involved in multidrug resistance. Expression is also dependent on RSF1 and RSF2 for transcriptional induction during growth on glycerol-based medium. {ECO:0000269 PubMed:12135984, ECO:0000269 PubMed:14512416, ECO:0000269 PubMed:18199283, ECO:0000269 PubMed:19235764}.
Subcellular Location: Peroxisome matrix {ECO:0000269 PubMed:12135984, ECO:0000269 PubMed:18199283}. Note=Peroxisomal import is dependent on the peroxisomal targeting signal type 1 (PTS1) receptor PEX5 and on self-interaction.
Subcellular Location: Peroxisome matrix . Note=Peroxisomal import is dependent on the peroxisomal targeting signal type 1 (PTS1) receptor PEX5 and on self-interaction.
GO function: lipase activity (IDA); triglyceride lipase activity (IDA)
GO process: peroxisome organization (IEP); triglyceride catabolic process (IGI)
GO component: peroxisomal matrix (IDA)
Domains: Alpha/Beta hydrolase fold

Together, these records describe LPX1, Lpx1p (Saccharomyces cerevisiae S288c).